7-Hydroxylpradimicin A
KEGG compound C06782

## Properties
Formula: C40H44N2O19
Exact mass: 856.2538
Mol weight: 856.7794

## Classification
Lipids > PK  Polyketides > PK13 Aromatic polyketides > PK1312 Other aromatic polyketides

## Cross-references
PubChem: 9002
ChEBI: 2269
NIKKAJI: J534.409C
